Drug: Propiverine hydrochloride (JP18)
KEGG drug D01007
Also called: Bup-4 (TN); Mictonorm (TN)

[Properties]
- Formula: C23H29NO3. HCl
- Exact mass: 403.1914
- Mol weight: 403.94

[Efficacy]
- Antipollakisuria, Overactive bladder agent, Muscarinic acetylcholine receptor antagonist

[Pathways of the targets]
- Calcium signaling pathway (hsa04020)
- Neuroactive ligand-receptor interaction (hsa04080)
- Cholinergic synapse (hsa04725)

[Metabolism]
- Enzyme: CYP3A4

[Interactions]
- Drug interaction

[Class]
- Neuropsychiatric agent
- DG01491  Muscarinic cholinergic receptor antagonist
- Metabolizing enzyme substrate
- DG01633  CYP3A/CYP3A4 substrate
- DG02913  CYP3A4 substrate

[Classification]
- Anatomical Therapeutic Chemical (ATC) classification > G GENITO URINARY SYSTEM AND SEX HORMONES > G04 UROLOGICALS > G04B UROLOGICALS > G04BD Drugs for urinary frequency and incontinence > G04BD06 Propiverine
- Therapeutic category of drugs in Japan > 2  Agents affecting individual organs > 25  Urogenital and anal organ agents > 259  Miscellaneous > 2590  Miscellaneous
- Risk category of Japanese OTC drugs > First-class OTC drugs > Inorganic and organic chemicals > Propiverine hydrochloride
- Drug groups > Neuropsychiatric agent > DG01491  Muscarinic cholinergic receptor antagonist > DG00479  Propiverine
- Drug groups > Metabolizing enzyme substrate > DG01633  CYP3A/CYP3A4 substrate > DG02913  CYP3A4 substrate > DG00479  Propiverine
- Target-based classification of drugs > G Protein-coupled receptors > Rhodopsin family > Acetylcholine (muscarinic) > CHRM
- Target-based classification of drugs > Ion channels > Voltage-gated ion channels > Calcium channels > CACNA1-L
- Drugs listed in the Japanese Pharmacopoeia > Chemicals
- Drug metabolizing enzymes and transporters [br08309.html] > Drug metabolizing enzymes
- Rx-to-OTC switch list in Japan [br08314.html]

[Comment]
- Therapeutic category: 2590
- ATC code: G04BD06
- Chemical structure group: DG00479
- Product (DG00479): D01007<JP>

[Cross-references]
- CAS: 54556-98-8
- PubChem: 7848070
- ChEBI: 8494
- LigandBox: D01007
- NIKKAJI: J282.959B
